Hydrolysis of a nucleotide: reactions of human microbiome metabolites

Source: MiMeDB, the Microbial Metabolites Database

Reactions (main precursor => main product)
S-Adenosylhomocysteine => Adenine; enzyme: 5'-methylthioadenosine/S-adenosylhomocysteine nucleosidase; found in 1 microbe, among them Escherichia coli; source PathBank
5'-S-methyl-5'-thioadenosine => Adenine; enzyme: 5'-methylthioadenosine/S-adenosylhomocysteine nucleosidase; found in 1 microbe, among them Escherichia coli; source PathBank
Adenosine monophosphate => Adenine; enzyme: AMP nucleosidase; found in 1 microbe, among them Escherichia coli; source PathBank
Nicotinamide riboside => D-Ribose; enzyme: Uridine nucleosidase; found in 1 microbe; source PathBank
5-Thymidylic acid => Thymine; enzyme: Pyrimidine/purine nucleotide 5'-monophosphate nucleosidase; found in 4 microbes, among them Escherichia coli, Shigella flexneri; source RHEA
Uridine 5'-monophosphate => Uracil; enzyme: Pyrimidine/purine nucleotide 5'-monophosphate nucleosidase; found in 4 microbes, among them Escherichia coli, Shigella flexneri; source RHEA